octanoic acid
Homo sapiens, Comparative Toxicogenomics Database, MeSH C031492

Octanoic acid results in increased expression of mRNA:
- ATF3, CXCL8 (PMID 27965148)

Octanoic acid affects the expression of protein:
- CD86, ICAM1 (PMID 30842373)

Octanoic acid binds to protein:
- PPARA, PPARG (PMID 35752307)

Octanoic acid results in increased phosphorylation of protein:
- CASP1 (PMID 30842373)

Octanoic acid results in increased expression of protein:
- IL1B (PMID 30842373)

Interactions in context:
- octanoic acid inhibits the reaction [ADH5 protein results in increased reduction of S-Nitrosoglutathione] (PMID 19428350)
- GNA15 protein results in increased susceptibility to octanoic acid (PMID 15598656)
- [GNA15 protein results in increased susceptibility to octanoic acid] which results in increased activity of OR51A5 protein (PMID 15598656)
- [GNA15 protein results in increased susceptibility to octanoic acid] which results in increased activity of OR55B4 protein (PMID 15598656)
- octanoic acid binds to and results in increased activity of PPARA protein (PMID 16731579)

Effects on cell and tissue processes:
- [GNA15 protein results in increased susceptibility to octanoic acid] which results in increased positive regulation of release of sequestered calcium ion into cytosol, in HeLa Cells (PMID 15598656)
- octanoic acid results in increased positive regulation of release of sequestered calcium ion into cytosol, in HeLa Cells (PMID 15598656)
- octanoic acid results in increased prostaglandin transport, in HEK293 Cells (PMID 32828905)
- [octanoic acid results in increased prostaglandin transport] which results in increased uptake of Dinoprostone, in HEK293 Cells (PMID 32828905)
- octanoic acid results in increased reactive oxygen species biosynthetic process, in THP-1 Cells (PMID 30842373)
